MNXR195173: laccase

Reaction: myricetin (MNXM1936) + O2 (MNXM735438) = Acceptor (MNXM8975) + 2 H2O (WATER)
Not balanced or not checked.
Compounds:
- myricetin (MNXM1936; chebi:58395), C15H9O8, charge -1, SMILES O=C1C([O-])=C(C2=CC(O)=C(O)C(O)=C2)OC2=C1C(O)=CC(O)=C2
- O2 (MNXM735438; chebi:15379), O2, charge 0, SMILES O=O
- Acceptor (MNXM8975; keggC:C00028)
- H2O (WATER; mnx:WATER), H2O, charge 0, SMILES [H]O[H]
EC numbers: 1.10.3.2 (laccase)

The same reaction in each source database:
- SABIO-RK 15789: O2 + Myricetin = 2 H2O + Oxidized donor
